Decrease, Cardiac contractility leads to Heart failure
Key event relationship 2824, AOP-Wiki
Upstream event: Decrease, Cardiac contractility
Downstream event: Heart failure

Part of:
- Inhibition of Voltage-gated sodium channels (Na⁺ channels)  leading to heart failure (AOP 553)
- Decreased Na/K ATPase activity leading to heart failure (AOP 556)
- Phosphodiesterase inhibition leading to heart failure (AOP 558)